Possible Homo sapiens genes, matched automatically to the figure's text: CGAS, TREX1, TBK1, IRF3
Possible Mus musculus genes, matched automatically to the figure's text: Cgas, Trex1, baf, Tbk1, Irf3

Caption: Phase separation in cGAS-STING signaling pathway. cGAS phase separates with DNA to form a liquid droplet that excludes inhibitory mediators like BAF and TREX1 outside. Then, secondary messenger 2′3′-cGAMP is produced, and its translocation activates STING and TBK1, eventually upregulating type-1 IFN secretion that is essential for innate immune responses. Meanwhile, after cGAS stimulation, the remaining STING forms a puzzle-like structure that avoids excessive activation of STING and TBK1. Tegument protein ORF52/VP22 from herpesvirus replaces cGAS and then phase separates with DNA to impede 2′3′-cGAMP production, which causes viral immune evasion
Paper: Phase separation in immune regulation and immune-related diseases. Ning Huang, et al. J Mol Med (Berl). 2022 Sep 9 ;100(10):1427-1440. PMC9462646, F4
Pathway figure: Phase separation in immune regulation and immune-related diseases
